Organism: Nuphar advena (Common spatterdock) (Nuphar lutea subsp. advena)

Sub-pathway: malonyl-CoA from acetyl-CoA
Step 1 of 1: Acetyl-coenzyme A carboxylase carboxyl transferase subunit beta, chloroplastic, gene accD, UniProt A1XFW4, EC 2.1.3.15
  N(6)-carboxybiotinyl-L-lysyl-[protein] + acetyl-CoA = N(6)-biotinyl-L-lysyl-[protein] + malonyl-CoA [RHEA:54728]
  Cofactors: Zn(2+)
  Location: Plastid, chloroplast stroma
  Evidence for the pathway: by sequence model

Pathway: malonyl-CoA biosynthesis (lipid metabolism) in Nuphar advena (Common spatterdock) (Nuphar lutea subsp. advena).
